Compound: Achilleol B
KEGG compound C20187

## Properties
  Formula: C30H50O
  Exact mass: 426.3862
  Mol weight: 426.72

## Reactions
  (S)-2,3-Epoxysqualene <=> Achilleol B (R09908, EC 5.4.99.48)

## Pathways
  Sesquiterpenoid and triterpenoid biosynthesis (map00909)

## Cross-references
  PubChem: 163311930
